IL7 signaling
Homo sapiens pathway, WikiPathways WP205
Classified as: interleukin-7 signaling pathway; Interleukin mediated signaling pathway

Interleukin-7 (IL-7) was discovered in the year 1988 as a factor that enhanced the growth of murine B-cell precursors in bone marrow culture system. It was also known as lymphopoietin 1and pre-B cell factor. IL-7 plays an important role in the development of B and T cells in mouse and T cells in humans. It is also essential for mature and naive T-cell's survival and proliferation. Human IL-7 gene maps to chromosome 8 and is about 72kb in length. The protein encoded by this gene is 177 amino acids in length with a molecular weight of 20 kDa. The active form of IL-7 in humans is a glycoprotein of 25 kDa. In humans IL-7 has been shown to be produced from intestinal epithelial cells, keratinocytes , hepatic tissues, peripheral blood dendritic cells, follicular dendritic cells, endothelial cells, smooth muscle cells and fibroblasts. The IL-7 receptor consists of IL-7 receptor alpha chain (IL-7Rα) and a common gamma chain (γc). The gamma chain is also shared by IL-2, IL-4, IL-9, IL-15 and IL-21 receptors. The signaling pathways activated upon IL-7 binding to the receptor complex are JAK-STAT, PI-3 kinase and Src kinase pathways. JAK3, a protein tyrosine kinase is constitutively associated with the carboxy-terminal region of the gamma chain. Studies in mice lacking JAK3 have shown that it is required for transducing γc dependent signals. Mutations in JAK3 and γc have been shown to be associated with the autosomal recessive form of T-B + SCID. JAK1, another protein tyrosine kinase is associated with IL-7Rα chain and is activated upon IL-7 binding. JAK1 deficient mice shows severely impaired thymic development and no hematopoietic colony formation in response to IL-7. IL-7 would first bind to IL-7Rα and then associates with the gamma chain, bringing their intracellular domains bearing JAK1 and JAK3 together. JAK3 phosphorylates IL-7Rα chain creating docking sites for the transcription factors, STAT1, STAT3, and STAT5. JAK1 and JAK3 phosphorylate these STAT molecules and induces their dimerization and translocation to the nucleus where they activate specific target genes. PTK2B, a protein tyrosine kinase has been shown to be associated with JAK1 and plays an important role in the survival of thymocyte cell line. The enzymatic activity and its phosphorylation are highly induced by IL-7. PI-3 kinase pathway is also activated by IL-7 and this pathway is essential for the survival and proliferation of human T cell precursors. PI-3 kinase interacts with IL-7Rα upon IL-7 stimulation and activates its downstream target, AKT and its activation is mediated by γc. AKT in turn activates GSK3 beta and Bad, the death protein. Survival of pro T-cell survival by regulating Bad via PI3 kinase/AKT pathway is mediated by IL-7. IL-7 also mediates the downregulation of cyclin-dependent kinase inhibitor 1B through the PI-3 kinase pathway and this effect is required for cell proliferation. IL-7 also induces the phosphorylation of a Src kinase family member, Fyn which is constitutively associated with IL7RA. In addition, IL-7 induces phosphorylation of MAPK family members including MAPK1 and MAPK3.

Please access this pathway at NetSlim database.

If you use this pathway, please cite following paper:
Kandasamy, K., Mohan, S. S., Raju, R., Keerthikumar, S., Kumar, G. S. S., Venugopal, A. K., Telikicherla, D., Navarro, J. D., Mathivanan, S., Pecquet, C., Gollapudi, S. K., Tattikota, S. G., Mohan, S., Padhukasahasram, H., Subbannayya, Y., Goel, R., Jacob, H. K. C., Zhong, J., Sekhar, R., Nanjappa, V., Balakrishnan, L., Subbaiah, R., Ramachandra, Y. L., Rahiman, B. A., Prasad, T. S. K., Lin, J., Houtman, J. C. D., Desiderio, S., Renauld, J., Constantinescu, S. N., Ohara, O., Hirano, T., Kubo, M., Singh, S., Khatri, P., Draghici, S., Bader, G. D., Sander, C., Leonard, W. J. and Pandey, A. (2010). NetPath: A public resource of curated signal transduction pathways.  Genome Biology . 11:R3.

Proteins on this pathway have targeted assays available via the CPTAC Assay Portal

Steps of the pathway:
- IL2RG leads to JAK3 {P} (IL-7 stimulation leads to tyrosine phosphorylation of JAK3 and its association with the common gamma chain.)
- PTK2B {P} leads to JAK1 {P} (PYK2 is constitutively associated with JAK1 and the stimulation of IL-7 receptor induces the phosphorylation of PYK2 in D1 cells.)
- JAK1 {P} leads to STAT5A {P} (IL-7 stimulates the binding of intracellular domain of IL7 receptor alpha chain to JAK1 followed by tyrosine phosphorylation of STAT5A at Tyr 694 in various cell lines such as D1 cells, murine CT6 cells and NAG8/7 cells.)
- JAK1 {P} leads to STAT5B {P}
- STAT5A {P} leads to STAT5B {P} + STAT5A [nucleus] (IL-7 stimulation induces the tyrosine phosphorylation of STAT5A and STAT5B leading to their heterodimerisation in human peripheral blood T lymphoblasts.)
- PIK3R2 leads to AKT1 {P} (dashed line)
- AKT1 {P} leads to BAD {P} (dashed line)
- AKT1 {P} leads to GSK3B (IL-7 stimulates the phosphorylation and activation of AKT1 which phosphorylates GSK3-beta at Ser 9 in TAIL7 cells.)
- MAP2K2 {P} leads to MAPK1 {P} (dashed line; IL-7 stimulates the phosphorylation of ERK1 and ERK2 in TAIL-7, murine pBCR and YT5 cells.)
- STAT5A [nucleus] -> BCL2L1 RNA [nucleus] (transcription/translation)
- STAT5B [nucleus] -> CCND1 RNA [nucleus] (transcription/translation)
- STAT5B [nucleus] -> MYC RNA [nucleus] (transcription/translation)
- STAT5B [nucleus] -> IL2RA RNA [nucleus] (transcription/translation)

Gene products (25): FYN, MAP2K1, BCL2L1, PTK2B, CDKN1B, STAT5A, CCND1, MAP2K2, MYC, GSK3B, STAT5B, PIK3R2, IL2RG, MAPK3, JAK1, IL7, IL7R, STAT3, BAD, MAPK1, AKT1, JAK3, PIK3R1, IL2RA, STAT1

Diagram labels: Legend; Protein; mRNA; Enzyme complex; Protein - protein dissociation; Leads to through unknown mechanism; Negative regulation of gene expression; Auto catalysis
Notes on components:
- PTK2B {P}: IL-7 stimulation induces the phosphorylation of PTK2B in human chondrocytes.
- STAT5A {P}: IL-7 stimulation induces phosphorylation and nuclear transport of STAT5A in human peripheral blood T lymphoblasts.
- STAT5B {P}: IL-7 stimulation leads to phosphorylation of STAT5B in CD8 T cells and human peripheral blood T lymphoblasts respectively.
- JAK1 {P}: IL-7 stimulation induces tyrosine phosphorylation of the kinase JAK1 in human thymocytes
- IL7R: The common gamma chain augments IL-7 binding affinity and internalization of IL-7, which may explain the defects in X-linked severe combined immunodeficiency.
- STAT3 {P}: IL7 stimulation induces increased phosphorylation of STAT3 in normal human chondrocytes and T lymphoblasts.
- JAK3 {P}: IL7 stimulation induces increased phosphorylation of JAK3 in normal human chondrocytes and thymocytes.
- STAT1 {P}: IL-7 stimulation leads to tyrosine phosphorylation of STAT1 in human CD4 T cells and murine YT-5 cells
References:
- Kandasamy K et al. (2010) NetPath: a public resource of curated signal transduction pathways. Genome Biol. PMID 20067622